One subsystem of Casini2022 - genome scale metabolic model (iMTD22IC) of Methanothermobacter thermautotrophicus Delta H (BioModels MODEL2211290001), a genome-scale metabolic model of Methanothermobacter thermautotrophicus str. Delta H: 3 reactions and 5 genes.

1. Fsr: F420H2-dependent sulfite reductase, EC 1.8.98.3
   3 reduced coenzyme F420 (8-hydroxy-5-deazaflavin) + Sulfite ⇌ 3 H2O + 3 oxidized coenzyme F420 (8-hydroxy-5-deazaflavin) + 3 Intracellular proton, H+_c + Hydrogen sulfide  (cytosol)
   Genes: ISG35_01290

2. Fno: F420H2-dependent NADP reductase, EC 1.5.1.40
   NADP+, coenzyme II + reduced coenzyme F420 (8-hydroxy-5-deazaflavin) ⇌ 2 Intracellular proton, H+_c + NADPH + oxidized coenzyme F420 (8-hydroxy-5-deazaflavin)  (cytosol)
   Genes: ISG35_01130

3. Fpr: F420H2-dependent oxidase, EC 1.5.3.22
   Oxygen + 2 reduced coenzyme F420 (8-hydroxy-5-deazaflavin) → 2 H2O + 2 oxidized coenzyme F420 (8-hydroxy-5-deazaflavin) + 2 Intracellular proton, H+_c  (cytosol)
   Genes: ISG35_06435 or ISG35_00695 or ISG35_00990

Genes: ISG35_01290, ISG35_06435, ISG35_00695, ISG35_00990, ISG35_01130

Subsystem: Oxidative stress response, F420 dependent Oxidoreductase